MNXR111821: tamoxifen,NADPH:oxygen oxidoreductase (N-oxide-forming)

Reaction: H(+) + tamoxifen + O2 + NADPH = tamoxifen N-oxide + NADP(+) + H2O
Mass and charge balanced.
Compounds:
- H(+) (MNXM1; mnx:PROTON), H, charge 1, SMILES [H+]
- tamoxifen (MNXM2035; chebi:41774), C26H29NO, charge 0, SMILES CC/C(C1=CC=CC=C1)=C(\C1=CC=CC=C1)C1=CC=C(OCCN(C)C)C=C1
- O2 (MNXM735438; chebi:15379), O2, charge 0, SMILES O=O
- NADPH (MNXM738702; chebi:57783), C21H26N7O17P3, charge -4, SMILES NC(=O)C1=CN([C@@H]2O[C@H](COP(=O)([O-])OP(=O)([O-])OC[C@H]3O[C@@H](N4C=NC5=C4N=CN=C5N)[C@H](OP(=O)([O-])[O-])[C@@H]3O)[C@@H](O)[C@H]2O)C=CC1
- tamoxifen N-oxide (MNXM3099; chebi:63825), C26H29NO2, charge 0, SMILES CC/C(C1=CC=CC=C1)=C(\C1=CC=CC=C1)C1=CC=C(OCC[N+](C)(C)[O-])C=C1
- NADP(+) (MNXM5; chebi:58349), C21H25N7O17P3, charge -3, SMILES NC(=O)C1=CC=C[N+]([C@@H]2O[C@H](COP(=O)([O-])OP(=O)([O-])OC[C@H]3O[C@@H](N4C=NC5=C4N=CN=C5N)[C@H](OP(=O)([O-])[O-])[C@@H]3O)[C@@H](O)[C@H]2O)=C1
- H2O (WATER; mnx:WATER), H2O, charge 0, SMILES [H]O[H]
EC numbers: 1.14.13.8 (flavin-containing monooxygenase)

The same reaction in each source database:
- KEGG R08266 (tamoxifen,NADPH:oxygen oxidoreductase (N-oxide-forming)): Tamoxifen + Oxygen + NADPH + H+ <=> Tamoxifen N-oxide + NADP+ + H2O
- ModelSEED rxn11794 (tamoxifen,NADPH:oxygen oxidoreductase (N-oxide-forming); R08266): NADPH + O2 + Tamoxifen = H2O + NADP + Tamoxifen N-oxide
